Organism: Homo sapiens
Source: HGNC, mainclass

Members (4):
- AVPR1A, AVPR1B, AVPR2, OXTR

Category: Arginine vasopressin and oxytocin receptors